Construction of a biosynthetic pathway for CK production in S
Rap1 overexpression boosts triterpenoid saponin production in yeast by enhancing precursor supply and heterologous gene expression. Ji-Young Byun, et al. Microb Cell Fact. 2025;24(NA). PMC11849169, F5

Construction of a biosynthetic pathway for CK production in S. cerevisiae. (A) Log2-fold changes in the transcription levels of CCW12, RAP1, and the top five highly transcribed glycolytic genes (TDH3, GPM1, TDH1, ENO1, and FBA1) in CEN.PK-Rap at the DSP and PDSP compared to those at the EP, as observed in the NGS analysis; (B) CK biosynthetic pathway in the CK01 strain. Red: heterologous genes from Panax ginseng; orange: engineered genes from S. cerevisiae. tHMGR1, truncated HMG-CoA reductase; PgSE, P. ginseng squalene epoxidase; PgDS, P. ginseng dammarenediol-II synthase; PgPPDS, P. ginseng protopanaxadiol synthase; PgCPR, P. ginseng cytochrome P450 reductase; PgUGT71A27, P. ginseng UDP-glycosyltransferases 71A27. All integrated genes are controlled under the TDH3 promoter. Blue: PMET3-ERG7: the promoter of yeast lanosterol synthase gene (ERG7) was replaced with a methionine- repressible MET3 promoter

Text mining of the figure suggests these Homo sapiens genes: ENO1, DSP, KLHL27, ERG
